ttc39c (ZFIN:ZDB-GENE-050522-194)
Organism: Danio rerio
Type: Gene Ontology causal activity model

Annotated activities:
- ttc39c acts causally upstream of or within cilium assembly [mutant phenotype: PMID 25860617]
- ttc39c acts causally upstream of or within determination of heart left/right asymmetry [mutant phenotype: PMID 25860617]
- ttc39c acts causally upstream of or within otolith morphogenesis [mutant phenotype: PMID 25860617]
Other statements:
- ttc39c has no recorded location [no data found: GO_REF:0000015]